PC_20191219 (GINsim logical model, repository sybila/biodivine-boolean-models)


Species
- Acidosis: levels 0-1; fixed
- AKT: levels 0-1
- AMP_ATP: levels 0-1
- AMPK: levels 0-1
- Androgen: levels 0-1; fixed
- Apoptosis: levels 0-1
- AR: levels 0-1. (GLI | EP300 | HSPs | NKX3_1 | EZH2 | NCOA3 | PKC | SMAD | Androgen) & !PTEN & !NCOR1 & !NCOR2 & !MDM2  Androgen & (EZH2 | PKC)  & (GLI | EP300 | HSPs | NKX3_1 | NCOA3 | SMAD) & !PTEN & !NCOR1 & !NCOR2 & !MDM2
- ATM: levels 0-1
- ATR: levels 0-1
- AXIN1: levels 0-1
- BAD: levels 0-1
- Bak: levels 0-1
- BAX: levels 0-1
- BCL2: levels 0-1
- Bcl_XL: levels 0-1
- beta_catenin: levels 0-1
- BIRC5: levels 0-1
- BRCA1: levels 0-1. IN: CyclinD: 17334399 Caspase3: 12149654
- BRCA2: levels 0-1
- Carcinogen: levels 0-1; fixed
- Caspase8: levels 0-1
- Caspase9: levels 0-1
- CDH2: levels 0-1
- cFLAR: levels 0-1
- CHK1_2: levels 0-1
- COX4I2: levels 0-1
- CyclinB: levels 0-1
- CyclinD: levels 0-1. (GLI | TCF | JUN | FOS | NF_kB | MYC_MAX) & !p21 & !FOXO & !p15 & !GSK3 (GLI | TCF | JUN | FOS | NF_kB | MYC_MAX) & !FOXO & !GSK3  (GLI | TCF | JUN | FOS | NF_kB | MYC_MAX) & !p21 & !FOXO & !p15 & !GSK3
- CytoC: levels 0-1
- APAF1: levels 0-1
- DAXX: levels 0-1
- DNA_Damage: levels 0-1
- DNA_Repair: levels 0-1
- Dsh: levels 0-1
- E2F1: levels 0-1
- E_cadherin: levels 0-1
- eEF2: levels 0-1
- eEF2K: levels 0-1
- EMT: levels 0-1
- EP300: levels 0-1
- ERG: levels 0-1. (AR & !ERK & !NKX3_1 & TMPRSS2) | (AR & ERK & TMPRSS2)  Si TMRSS2 sols està actiu si està amb fusió am ERG, igual cal alliberar ERK per a tenir Metastasis: (AR & !ERK & !NKX3_1 & TMPRSS2) | (AR & ERK & TMPRSS2) | ERK
- ERK: levels 0-1. in:  SMAD: from Cohen
- ETS1: levels 0-1. Signor: MAPK3 (ERK1/2) and MAPK7 -> ETS1
- ETV1: levels 0-1
- EZH2: levels 0-1. AKT & E2F1 & (ERG | AR_ERG)
- FADD: levels 0-1
- FOS: levels 0-1
- JUN: levels 0-1
- FOXA1: levels 0-1. Genecard: QIAGEN binding sites: FOXO4 -> FOXA1
- FOXO: levels 0-1. PMID: 19951971
- EGF: levels 0-1; fixed
- EGFR: levels 0-1. (Androgen | ERK | EGF) & !FRS2 & !TGFBR & !PKC  (!TGFBR & !FRS2 & !EGFR & !PKC & (ERK | Androgen | EGF)) | (!TGFBR & !FRS2 & (Androgen | EGF))
- FGF: levels 0-1; fixed
- FGFR3: levels 0-1
- FRS2: levels 0-1
- GADD45: levels 0-1
- GLI: levels 0-1
- GLUT1: levels 0-1
- GSH: levels 0-1
- GSK3: levels 0-1
- HIF1: levels 0-1. !PHDs & !VHL & !p53 & !FOXO & (HSPs | mTOR | Hypoxia | MYC_MAX)  !PHDs & !VHL & !p53 & !FOXO & HSPs & mTOR & Hypoxia & MYC_MAX
- HSPs: levels 0-1. out: TGFBT: 18591668 AR: 15861399 APAF1: 10944114  in:  PKC: 2507541 FOXA1: 19486887 BRCA1: 18776923 E2F1: 18840615 AKT: 19593530
- Hypoxia: levels 0-1; fixed
- IDH1: levels 0-1. Gene has two gene enhancers sequences: GH02I208264 and GH02I208251 SMAD and FOXA1 are part of the genes that could regulate these sequences
- Invasion: levels 0-1
- IKK: levels 0-1
- JNK: levels 0-1
- Lactic_acid: levels 0-1
- LDHA: levels 0-1
- MAP3K1_3: levels 0-1
- MDM2: levels 0-1. (AKT | p53 | ((AKT | p53) & DAXX)) & !p14ARF & !ATR & !ATM  ((AKT | p53) & DAXX) & !p14ARF & !ATR & !ATM
- MED12: levels 0-1. PMID: 17000779
- MEK1_2: levels 0-1
- Metastasis: levels 0-1
- Migration: levels 0-1
- ZBTB17: levels 0-1. ZBTB17, was Miz_1 (!MYC_MAX & AR) | AR
- mTORC2: levels 0-1
- MXI1: levels 0-1
- MYC: levels 0-1. (GLI | ERK | TCF | JUN | FOS | AR_ERG | ERG | NF_kB | SHH) & (mTORC1 | E2F1 | p38) & !HIF1  (GLI | ERK | TCF | JUN | FOS | AR_ERG | ERG | NF_kB | SHH | E2F1 | p38) & !HIF1
- MYC_MAX: levels 0-1. MAX & MYC & !MXI1 & !RBL1 & !TGFBR & !SMAD MAX & MYC & !MXI1 & !TGFBR & !SMAD
- NCOA3: levels 0-1
- NCOR1: levels 0-1
- NCOR2: levels 0-1
- NF1: levels 0-1
- NF_kB: levels 0-1
- Nutrients: levels 0-1; fixed
- p14ARF: levels 0-1
- p15: levels 0-1
- p21: levels 0-1. IN: ERK: Cohen et al
- p38: levels 0-1
- p53: levels 0-1. IN: Snail: Cohen et al
- p70S6kab: levels 0-1
- p90RSK: levels 0-1
- PDK1: levels 0-1
- PHDs: levels 0-1
- PI3K: levels 0-1
- PIP3: levels 0-1. (!p53 & PI3K & !PTEN) | (!p53 & PI3K)  | (PI3K & !PTEN)
- PKC: levels 0-1
- Proliferation: levels 0-1
- PTCH1: levels 0-1
- PTEN: levels 0-1
- RAF: levels 0-1
- RAGS: levels 0-1
- RAS: levels 0-1
- RB1: levels 0-1
- Rheb: levels 0-1
- ROS: levels 0-1
- RTK: levels 0-1
- RUNX2: levels 0-1
- SHH: levels 0-1. in: BMP2: 10.1242/dev.036418, 25605783 ATR: 22266795, 18955550  out:  AKT: 17688959
- Slug: levels 0-1
- SMAD: levels 0-1
- SMO: levels 0-1
- Snail: levels 0-1
- SPOP: levels 0-1; fixed. SPOP, the adaptor protein of Cullin 3 family E3 ligase, specifically interacted with Cdc20, and promoted the poly-ubiquitination and subsequent degradation of Cdc20 in a degron-dependent manner. Importantly, prostate cancer-derived SPOP mutants failed to interact with Cdc20 to promote its degradation. As a result, SPOP-deficient prostate cancer cells with elevated Cdc20 expression became resistant to a pharmacological Cdc20 inhibitor.
- TAK1: levels 0-1
- TCF: levels 0-1
- TERT: levels 0-1
- TGFb: levels 0-1; fixed
- TGFBR: levels 0-1
-  : symbol fused_event; levels 0-1; fixed. Proxy for TMRSS2-ERG fusion gene
- TNFalpha: levels 0-1; fixed
- TSC1_2: levels 0-1
- TWIST1: levels 0-1
- VEGF: levels 0-1
- VHL: levels 0-1
- WNT: levels 0-1
- YWHAZ: levels 0-1
- AR_ERG: levels 0-1
- BMP2: levels 0-1. in:  FGF: 22298955 TGFB: 22298955 GLI: 16880529
- Caspase3: levels 0-1
- NKX3_1: levels 0-1
- mTORC1: levels 0-1

Logical rules
- AKT: level 1 if (HSPs or (PDK1 and PIP3) or PIP3 or (SHH and PIP3)) and not PTCH1; otherwise 0
   inputs: HSPs (activates), SHH (activates), PDK1 (activates), PTCH1 (inhibits), PIP3 (activates)
- AMP_ATP: level 1 if not Nutrients; otherwise 0
   inputs: Nutrients (inhibits)
- AMPK: level 1 if (ATR or HIF1 or AMP_ATP or ATM) and not EGFR and not FGFR3; otherwise 0
   inputs: ATM (activates), EGFR (inhibits), ATR (activates), FGFR3 (inhibits), HIF1 (activates), AMP_ATP (activates)
- Apoptosis: level 1 if Caspase9 or Caspase8 or Caspase3; otherwise 0
   inputs: Caspase8 (activates), Caspase3 (activates), Caspase9 (activates)
- AR: level 1 if Androgen and (EZH2 or GLI or PKC or EP300 or HSPs or NKX3_1 or NCOA3 or SMAD) and not PTEN and not NCOR1 and not NCOR2 and not MDM2; otherwise 0
   inputs: GLI (activates), NCOR1 (inhibits), HSPs (activates), NCOA3 (activates), EP300 (activates), SMAD (activates), NKX3_1 (activates), EZH2 (activates), MDM2 (inhibits), NCOR2 (inhibits), PTEN (inhibits), Androgen (activates), PKC (activates)
- ATM: level 1 if DNA_Damage; otherwise 0
   inputs: DNA_Damage (activates)
- ATR: level 1 if DNA_Damage or p14ARF; otherwise 0
   inputs: p14ARF (activates), DNA_Damage (activates)
- AXIN1: level 1 if GSK3; otherwise 0
   inputs: GSK3 (activates)
- BAD: level 1 if not AKT and not HIF1 and not p90RSK and not RAF and not YWHAZ and (not Caspase3 or Caspase3); otherwise 0
   inputs: p90RSK (inhibits), Caspase3 (activates), HIF1 (inhibits), AKT (inhibits), YWHAZ (inhibits), RAF (inhibits)
- Bak: level 1 if Caspase8; otherwise 0
   inputs: Caspase8 (activates)
- BAX: level 1 if not BCL2 and not HIF1 and not YWHAZ and (JNK or HIF1 or p53) and not ETS1; otherwise 0
   inputs: JNK (activates), p53 (activates), HIF1 (inhibits), BCL2 (inhibits), ETS1 (inhibits), YWHAZ (inhibits)
- BCL2: level 1 if (HSPs or NF_kB or RUNX2) and not BAX and not p53 and not DAXX and not BAD; otherwise 0
   inputs: DAXX (inhibits), BAX (inhibits), HSPs (activates), p53 (inhibits), RUNX2 (activates), NF_kB (activates), ETS1 (inhibits), BAD (inhibits)
- Bcl_XL: level 1 if not BAD and not p53 and AR; otherwise 0
   inputs: p53 (inhibits), AR (activates), BAD (inhibits)
- beta_catenin: level 1 if not GSK3 and not p53 and not AXIN1 and (EZH2 or YWHAZ); otherwise 0
   inputs: GSK3 (inhibits), AXIN1 (inhibits), p53 (inhibits), EZH2 (activates), YWHAZ (activates)
- BIRC5: level 1 if HSPs and not p53; otherwise 0
   inputs: HSPs (activates), p53 (inhibits)
- BRCA1: level 1 if (E2F1 or ATM or ATR or (E2F1 and EP300) or (ATM and EP300) or (ATR and EP300)) and not CyclinD and not Caspase3; otherwise 0
   inputs: ATM (activates), Caspase3 (inhibits), ATR (activates), E2F1 (activates), EP300 (activates), CyclinD (inhibits)
- BRCA2: level 1 if ATM and ATR and EP300; otherwise 0
   inputs: ATM (activates), ATR (activates), EP300 (activates)
- Caspase8: level 1 if not cFLAR and FADD; otherwise 0
   inputs: cFLAR (inhibits), FADD (activates)
- Caspase9: level 1 if (not AKT and CytoC and APAF1 and PTCH1) or (not AKT and BIRC5 and CytoC and APAF1) or (not AKT and BIRC5 and CytoC and APAF1 and PTCH1); otherwise 0
   inputs: CytoC (activates), PTCH1 (activates), AKT (inhibits), APAF1 (activates), BIRC5 (activates)
- CDH2: level 1 if TWIST1; otherwise 0
   inputs: TWIST1 (activates)
- cFLAR: level 1 if (AKT or AR) and not JNK; otherwise 0
   inputs: JNK (inhibits), AR (activates), AKT (activates)
- CHK1_2: level 1 if ATM and ATR and BRCA1; otherwise 0
   inputs: ATM (activates), ATR (activates), BRCA1 (activates)
- COX4I2: level 1 if HIF1; otherwise 0
   inputs: HIF1 (activates)
- CyclinB: level 1 if not p21 and E2F1:1; otherwise 0
   inputs: E2F1 (activates), p21 (inhibits)
- CyclinD: level 1 if (GLI or TCF or NF_kB) and MYC_MAX and not p21 and not FOXO and not p15 and not GSK3; otherwise 0
   inputs: GLI (activates), GSK3 (inhibits), TCF (activates), NF_kB (activates), MYC_MAX (activates), p21 (inhibits), FOXO (inhibits), p15 (inhibits)
- CytoC: level 1 if (Caspase8 or BAX or p53 or Bak) and not Bcl_XL and not BCL2 and not AKT; otherwise 0
   inputs: BAX (activates), p53 (activates), Bak (activates), Caspase8 (activates), BCL2 (inhibits), AKT (inhibits), Bcl_XL (inhibits)
- APAF1: level 1 if (Caspase8 or BAX or p53 or Bak or HSPs) and not Bcl_XL and not BCL2 and not AKT; otherwise 0
   inputs: BAX (activates), HSPs (inhibits), p53 (activates), Bak (activates), Caspase8 (activates), BCL2 (inhibits), AKT (inhibits), Bcl_XL (inhibits)
- DAXX: level 1 if not ATM and not ATR and not SPOP; otherwise 0
   inputs: ATM (inhibits), ATR (inhibits), SPOP (inhibits)
- DNA_Damage: level 1 if (Carcinogen or (Carcinogen and ROS)) and not SPOP; otherwise 0
   inputs: Carcinogen (activates), SPOP (inhibits), ROS (activates)
- DNA_Repair: level 1 if ATM and ATR and (BRCA1 or BRCA2 or p14ARF); otherwise 0
   inputs: p14ARF (activates), ATM (activates), ATR (activates), BRCA2 (activates), BRCA1 (activates)
- Dsh: level 1 if WNT; otherwise 0
   inputs: WNT (activates)
- E2F1: level 1 if (AR or (AR and (FOXA1 or ATR or ATM))) and not RB1 and not MXI1; otherwise 0
   inputs: ATM (activates), AR (activates), ATR (activates), MXI1 (inhibits), RB1 (inhibits), FOXA1 (activates)
- E_cadherin: level 1 if (beta_catenin or AR_ERG) and not Snail and not ERG and not NF_kB and not Slug; otherwise 0
   inputs: Snail (inhibits), Slug (inhibits), AR_ERG (activates), NF_kB (inhibits), ERG (inhibits), beta_catenin (activates)
- eEF2: level 1 if not eEF2K; otherwise 0
   inputs: eEF2K (inhibits)
- eEF2K: level 1 if p90RSK or p70S6kab; otherwise 0
   inputs: p90RSK (activates), p70S6kab (activates)
- EMT: level 1 if CDH2 and not E_cadherin and not FOXA1; otherwise 0
   inputs: AR_ERG (activates), E_cadherin (inhibits), CDH2 (activates), beta_catenin (activates), FOXA1 (inhibits)
- EP300: level 1 if AKT; otherwise 0
   inputs: AKT (activates)
- ERG: level 1 if ERK; otherwise 0
   inputs: ERK (activates)
- ERK: level 1 if RAF or MEK1_2; otherwise 0
   inputs: MEK1_2 (activates), RAF (activates)
- ETS1: level 1 if not p53 and (RTK or ERK); otherwise 0
   inputs: RTK (activates), ERK (activates), p53 (inhibits)
- ETV1: level 1 if ETS1 or MEK1_2; otherwise 0
   inputs: MEK1_2 (activates), ETS1 (activates)
- EZH2: level 1 if AKT and E2F1 and (ERG or AR_ERG); otherwise 0
   inputs: AR_ERG (activates), E2F1 (activates), ERG (activates), AKT (activates)
- FADD: level 1 if (PTCH1 or TNFalpha) and not SHH and not MAP3K1_3; otherwise 0
   inputs: TNFalpha (activates), MAP3K1_3 (inhibits), SHH (inhibits), PTCH1 (activates)
- FOS: level 1 if ERK or ETS1 or AR; otherwise 0
   inputs: ERK (activates), AR (activates), ETS1 (activates)
- JUN: level 1 if AR or ETS1 or JNK; otherwise 0
   inputs: JNK (activates), AR (activates), ETS1 (activates)
- FOXA1: level 1 if FOXO; otherwise 0
   inputs: FOXO (activates)
- FOXO: level 1 if JNK and not AKT; otherwise 0
   inputs: JNK (activates), AKT (inhibits)
- EGFR: level 1 if (not TGFBR and not FRS2 and not EGFR and not PKC and ERK and (Androgen or EGF)) or (not TGFBR and not FRS2 and (Androgen or EGF)); otherwise 0
   inputs: EGF (activates), EGFR (inhibits), ERK (activates), FRS2 (inhibits), TGFBR (inhibits), Androgen (activates), PKC (inhibits)
- FGFR3: level 1 if (FGF or (FGF and RUNX2)) and not FRS2 and not PKC and not TGFBR; otherwise 0
   inputs: RUNX2 (activates), FRS2 (inhibits), TGFBR (inhibits), FGF (activates), PKC (inhibits)
- FRS2: level 1 if not ERK and EGFR and FGFR3 and not FRS2 and not TGFBR; otherwise 0
   inputs: EGFR (inhibits), ERK (inhibits), FGFR3 (activates), FRS2 (inhibits), TGFBR (inhibits)
- GADD45: level 1 if SMAD or p53; otherwise 0
   inputs: p53 (activates), SMAD (activates)
- GLI: level 1 if (WNT or SMO) and not SPOP; otherwise 0
   inputs: SMO (activates), SPOP (inhibits), WNT (activates)
- GLUT1: level 1 if (HIF1 or MYC_MAX or AKT) and Nutrients; otherwise 0
   inputs: Nutrients (activates), HIF1 (activates), MYC_MAX (activates), AKT (activates)
- GSH: level 1 if MYC_MAX or NF_kB or p21; otherwise 0
   inputs: NF_kB (activates), MYC_MAX (activates), p21 (activates)
- GSK3: level 1 if not AKT and not Dsh and MEK1_2 and not mTORC2 and not p90RSK; otherwise 0
   inputs: p90RSK (inhibits), MEK1_2 (activates), mTORC2 (inhibits), AKT (inhibits), Dsh (inhibits)
- HIF1: level 1 if not PHDs and not VHL and not p53 and not FOXO and (HSPs or mTORC1 or mTORC2 or Hypoxia or MYC_MAX); otherwise 0
   inputs: HSPs (activates), p53 (inhibits), PHDs (inhibits), mTORC1 (activates), mTORC2 (activates), MYC_MAX (activates), FOXO (inhibits), Hypoxia (activates), VHL (inhibits)
- HSPs: level 1 if (PKC or FOXA1 or Carcinogen) and not BRCA1 and not E2F1 and not AKT; otherwise 0
   inputs: Carcinogen (activates), E2F1 (inhibits), BRCA1 (inhibits), AKT (inhibits), FOXA1 (activates), PKC (activates)
- IDH1: level 1 if SMAD or FOXA1 or mTORC2 or ((SMAD or mTORC2 or FOXA1) and MEK1_2); otherwise 0
   inputs: MEK1_2 (activates), mTORC2 (activates), SMAD (activates), FOXA1 (activates)
- Invasion: level 1 if (CDH2 and SMAD) or (CDH2 and SMAD and EZH2) or beta_catenin; otherwise 0
   inputs: CDH2 (activates), SMAD (activates), EZH2 (activates), beta_catenin (activates)
- IKK: level 1 if (mTORC2 or AKT) and (PKC or TAK1 or ETS1) and not PHDs and not p53; otherwise 0
   inputs: p53 (inhibits), TAK1 (activates), PHDs (inhibits), mTORC2 (activates), ETS1 (activates), AKT (activates), PKC (activates)
- JNK: level 1 if (ATM or GADD45 or TAK1 or MAP3K1_3) and not ERK and not p38; otherwise 0
   inputs: ATM (activates), MAP3K1_3 (activates), GADD45 (activates), ERK (inhibits), TAK1 (activates), p38 (inhibits)
- Lactic_acid: level 1 if LDHA; otherwise 0
   inputs: LDHA (activates)
- LDHA: level 1 if HIF1 or MYC_MAX or IDH1; otherwise 0
   inputs: IDH1 (activates), HIF1 (activates), MYC_MAX (activates)
- MAP3K1_3: level 1 if RAS and not (FOS or JUN or JNK or p38); otherwise 0
   inputs: RAS (activates), JNK (inhibits), p38 (inhibits), FOS (inhibits), JUN (inhibits)
- MDM2: level 1 if (AKT or p53) and DAXX and not p14ARF and not ATR and not ATM; otherwise 0
   inputs: p14ARF (inhibits), ATM (inhibits), DAXX (activates), p53 (activates), ATR (inhibits), AKT (activates)
- MED12: level 1 if not GLI; otherwise 0
   inputs: GLI (inhibits)
- MEK1_2: level 1 if MAP3K1_3 or RAF or PDK1; otherwise 0
   inputs: MAP3K1_3 (activates), PDK1 (activates), RAF (activates)
- Metastasis: level 1 if AR_ERG:1 and Migration:1; otherwise 0
   inputs: Migration (activates), AR_ERG (activates)
- Migration: level 1 if ((AKT and ERK) or (AKT and ETV1) or AR) and Invasion and EMT; otherwise 0
   inputs: ERK (activates), AR (activates), EMT (activates), ETV1 (activates), AKT (activates), Invasion (activates)
- ZBTB17: level 1 if not MYC_MAX and AR; otherwise 0
   inputs: AR (activates), MYC_MAX (inhibits)
- mTORC2: level 1 if (not AMPK and RAGS and Rheb) or (AKT and not AMPK and Rheb) or (AKT and not AMPK and RAGS) or (AKT and RAGS and Rheb and not AMPK); level 1 if active inputs are exactly {AKT, AMPK, RAGS, Rheb}; otherwise 0
   inputs: Rheb (activates), AMPK (inhibits), RAGS (activates), AKT (activates)
- MXI1: level 1 if HIF1; otherwise 0
   inputs: HIF1 (activates)
- MYC: level 1 if (GLI or ERK or TCF or JUN or FOS or AR_ERG or ERG or NF_kB or SHH) and (mTORC1 or E2F1 or p38) and not HIF1; otherwise 0
   inputs: GLI (activates), AR_ERG (activates), TCF (activates), ERK (activates), SHH (activates), NF_kB (activates), E2F1 (activates), mTORC1 (activates), p38 (activates), FOS (activates), HIF1 (inhibits), JUN (activates), ERG (activates)
- MYC_MAX: level 1 if MYC and not MXI1 and not TGFBR and not SMAD; otherwise 0
   inputs: MYC (activates), MXI1 (inhibits), SMAD (inhibits), TGFBR (inhibits)
- NCOA3: level 1 if not SPOP and p38; otherwise 0
   inputs: p38 (activates), SPOP (inhibits)
- NCOR1: level 1 if not AKT; otherwise 0
   inputs: AKT (inhibits)
- NCOR2: level 1 if not AKT and not FOXO; otherwise 0
   inputs: AKT (inhibits), FOXO (inhibits)
- NF1: level 1 if not PKC; otherwise 0
   inputs: PKC (inhibits)
- NF_kB: level 1 if (E_cadherin or IKK or DNA_Damage) and (NCOA3 or PIP3 or Snail); otherwise 0
   inputs: Snail (activates), IKK (activates), E_cadherin (activates), DNA_Damage (activates), NCOA3 (activates), PIP3 (activates)
- p14ARF: level 1 if E2F1 and MYC_MAX and RAS; otherwise 0
   inputs: RAS (activates), E2F1 (activates), MYC_MAX (activates)
- p15: level 1 if ZBTB17; otherwise 0
   inputs: ZBTB17 (activates)
- p21: level 1 if (p53 or SMAD or HIF1 or ZBTB17) and not TERT and not MYC_MAX and not MDM2 and not AKT and not ERK; otherwise 0
   inputs: ERK (inhibits), p53 (activates), TERT (inhibits), ZBTB17 (activates), HIF1 (activates), SMAD (activates), MYC_MAX (inhibits), AKT (inhibits), MDM2 (inhibits)
- p38: level 1 if MAP3K1_3 and not ERK and not GADD45; otherwise 0
   inputs: MAP3K1_3 (activates), GADD45 (inhibits), ERK (inhibits)
- p53: level 1 if (Acidosis or CHK1_2 or p38 or HIF1 or p14ARF) and not BCL2 and not MDM2 and not HSPs; otherwise 0
   inputs: p14ARF (activates), Carcinogen (activates), HSPs (inhibits), p38 (activates), HIF1 (activates), BCL2 (inhibits), MDM2 (inhibits), Acidosis (activates), CHK1_2 (activates)
- p70S6kab: level 1 if mTORC2 or PDK1; otherwise 0
   inputs: PDK1 (activates), mTORC2 (activates)
- p90RSK: level 1 if PDK1 or ERK; otherwise 0
   inputs: ERK (activates), PDK1 (activates)
- PDK1: level 1 if HIF1 or MYC_MAX or PIP3; otherwise 0
   inputs: HIF1 (activates), MYC_MAX (activates), PIP3 (activates)
- PHDs: level 1 if not Hypoxia and ROS; otherwise 0
   inputs: ROS (activates), Hypoxia (inhibits)
- PI3K: level 1 if EGFR or FRS2 or TGFBR; otherwise 0
   inputs: EGFR (activates), FRS2 (activates), TGFBR (activates)
- PIP3: level 1 if (not p53 and PI3K and not PTEN) or (not p53 and PI3K); otherwise 0
   inputs: p53 (inhibits), PI3K (activates), PTEN (inhibits)
- PKC: level 1 if WNT and RTK; otherwise 0
   inputs: RTK (activates), WNT (activates)
- Proliferation: level 1 if CyclinB or CyclinD; otherwise 0
   inputs: CyclinB (activates), CyclinD (activates)
- PTCH1: level 1 if not SHH and GLI; otherwise 0
   inputs: GLI (activates), SHH (inhibits)
- PTEN: level 1 if (not NF_kB and not Snail and FGFR3 and p53) or (not NF_kB and not Snail and p53); otherwise 0
   inputs: Snail (inhibits), p53 (activates), NF_kB (inhibits), FGFR3 (activates)
- RAF: level 1 if (not EZH2 and RAS) or EZH2; otherwise 0
   inputs: RAS (activates), EZH2 (activates)
- RAGS: level 1 if not Hypoxia and Nutrients; otherwise 0
   inputs: Nutrients (activates), Hypoxia (inhibits)
- RAS: level 1 if EGFR or RTK or FRS2; otherwise 0
   inputs: RTK (activates), EGFR (activates), FGFR3 (activates), FRS2 (activates), TGFBR (activates)
- RB1: level 1 if not CyclinB and not CyclinD and CHK1_2 and not p53 and not AMPK; otherwise 0
   inputs: p53 (inhibits), AMPK (inhibits), CyclinB (inhibits), CyclinD (inhibits), CHK1_2 (activates)
- Rheb: level 1 if not TSC1_2; otherwise 0
   inputs: TSC1_2 (inhibits)
- ROS: level 1 if (COX4I2 or Hypoxia) and not GSH; otherwise 0
   inputs: COX4I2 (activates), GSH (inhibits), Hypoxia (activates)
- RTK: level 1 if EGFR or FGFR3; otherwise 0
   inputs: EGFR (activates), FGFR3 (activates)
- RUNX2: level 1 if ((ETS1 and Slug) or ETS1 or SMAD or p38) and not FOXO; otherwise 0
   inputs: Slug (activates), p38 (activates), SMAD (activates), ETS1 (activates), FOXO (inhibits)
- SHH: level 1 if not BMP2 and not ATR; level 1 if active inputs are exactly {BMP2}; otherwise 0
   inputs: ATR (inhibits), BMP2 (inhibits)
- Slug: level 1 if (TCF or NF_kB) and not DAXX and not p53 and not MDM2; otherwise 0
   inputs: DAXX (inhibits), TCF (activates), p53 (inhibits), NF_kB (activates), MDM2 (inhibits)
- SMAD: level 1 if (TNFalpha or TGFBR) and not AR; otherwise 0
   inputs: TNFalpha (activates), AR (inhibits), TGFBR (activates)
- SMO: level 1 if not PTCH1 and SHH; otherwise 0
   inputs: SHH (activates), PTCH1 (inhibits)
- Snail: level 1 if (GLI or NF_kB or SMAD) and not GSK3 and not beta_catenin; otherwise 0
   inputs: GLI (activates), GSK3 (inhibits), NF_kB (activates), SMAD (activates), beta_catenin (activates)
- TAK1: level 1 if TGFBR or TNFalpha; otherwise 0
   inputs: TNFalpha (activates), TGFBR (activates)
- TCF: level 1 if (beta_catenin or AR_ERG or ERG) and not TAK1; otherwise 0
   inputs: AR_ERG (activates), TAK1 (inhibits), ERG (activates), beta_catenin (activates)
- TERT: level 1 if not eEF2 and (GLI or AKT or HIF1 or MYC_MAX or NF1 or NF_kB) and not ZBTB17 and not p53 and not SMAD; otherwise 0
   inputs: GLI (activates), NF1 (activates), p53 (inhibits), NF_kB (activates), ZBTB17 (inhibits), HIF1 (activates), SMAD (inhibits), MYC_MAX (activates), AKT (activates), eEF2 (inhibits)
- TGFBR: level 1 if (TGFb or (HIF1 and TGFb)) and not MED12; otherwise 0
   inputs: MED12 (inhibits), TGFb (activates), HIF1 (activates)
- TSC1_2: level 1 if (AMPK or p53 or HIF1) and not AKT and not ERK and not RAF and not p90RSK; level 1 if active inputs are exactly {}; level 1 if active inputs are exactly {p53, RAF}; level 1 if active inputs are exactly {p53, p90RSK}; level 1 if active inputs are exactly {HIF1, RAF}; level 1 if active inputs are exactly {HIF1, p90RSK}; level 1 if active inputs are exactly {HIF1, p53, RAF}; level 1 if active inputs are exactly {HIF1, p53, p90RSK}; level 1 if active inputs are exactly {HIF1, p53, p90RSK, RAF}; level 1 if active inputs are exactly {ERK, p53}; level 1 if active inputs are exactly {ERK, HIF1}; level 1 if active inputs are exactly {ERK, HIF1, p53}; level 1 if active inputs are exactly {ERK, HIF1, p53, RAF}; level 1 if active inputs are exactly {ERK, HIF1, p53, p90RSK}; level 1 if active inputs are exactly {AMPK, RAF}; level 1 if active inputs are exactly {AMPK, p90RSK}; level 1 if active inputs are exactly {AMPK, p53, RAF}; level 1 if active inputs are exactly {AMPK, p53, p90RSK}; level 1 if active inputs are exactly {AMPK, p53, p90RSK, RAF}; level 1 if active inputs are exactly {AMPK, HIF1, RAF}; level 1 if active inputs are exactly {AMPK, HIF1, p90RSK}; level 1 if active inputs are exactly {AMPK, HIF1, p90RSK, RAF}; level 1 if active inputs are exactly {AMPK, HIF1, p53, RAF}; level 1 if active inputs are exactly {AMPK, HIF1, p53, p90RSK}; level 1 if active inputs are exactly {AMPK, HIF1, p53, p90RSK, RAF}; level 1 if active inputs are exactly {AMPK, ERK}; level 1 if active inputs are exactly {AMPK, ERK, p53}; level 1 if active inputs are exactly {AMPK, ERK, p53, RAF}; level 1 if active inputs are exactly {AMPK, ERK, p53, p90RSK}; level 1 if active inputs are exactly {AMPK, ERK, HIF1}; level 1 if active inputs are exactly {AMPK, ERK, HIF1, RAF}; level 1 if active inputs are exactly {AMPK, ERK, HIF1, p90RSK}; level 1 if active inputs are exactly {AMPK, ERK, HIF1, p53}; level 1 if active inputs are exactly {AMPK, ERK, HIF1, p53, RAF}; level 1 if active inputs are exactly {AMPK, ERK, HIF1, p53, p90RSK}; level 1 if active inputs are exactly {AMPK, ERK, HIF1, p53, p90RSK, RAF}; level 1 if active inputs are exactly {AKT, p53}; level 1 if active inputs are exactly {AKT, HIF1}; level 1 if active inputs are exactly {AKT, HIF1, p53}; level 1 if active inputs are exactly {AKT, HIF1, p53, RAF}; level 1 if active inputs are exactly {AKT, HIF1, p53, p90RSK}; level 1 if active inputs are exactly {AKT, ERK, HIF1, p53}; level 1 if active inputs are exactly {AKT, AMPK}; level 1 if active inputs are exactly {AKT, AMPK, p53}; level 1 if active inputs are exactly {AKT, AMPK, p53, RAF}; level 1 if active inputs are exactly {AKT, AMPK, p53, p90RSK}; level 1 if active inputs are exactly {AKT, AMPK, HIF1}; level 1 if active inputs are exactly {AKT, AMPK, HIF1, RAF}; level 1 if active inputs are exactly {AKT, AMPK, HIF1, p90RSK}; level 1 if active inputs are exactly {AKT, AMPK, HIF1, p53}; level 1 if active inputs are exactly {AKT, AMPK, HIF1, p53, RAF}; level 1 if active inputs are exactly {AKT, AMPK, HIF1, p53, p90RSK}; level 1 if active inputs are exactly {AKT, AMPK, HIF1, p53, p90RSK, RAF}; level 1 if active inputs are exactly {AKT, AMPK, ERK, p53}; level 1 if active inputs are exactly {AKT, AMPK, ERK, HIF1}; level 1 if active inputs are exactly {AKT, AMPK, ERK, HIF1, p53}; level 1 if active inputs are exactly {AKT, AMPK, ERK, HIF1, p53, RAF}; level 1 if active inputs are exactly {AKT, AMPK, ERK, HIF1, p53, p90RSK}; otherwise 0
   inputs: p90RSK (inhibits), ERK (inhibits), p53 (activates), AMPK (activates), HIF1 (activates), AKT (inhibits), RAF (inhibits)
- TWIST1: level 1 if Snail or beta_catenin; otherwise 0
   inputs: Snail (activates), beta_catenin (activates)
- VEGF: level 1 if HIF1 and MYC_MAX; otherwise 0
   inputs: HIF1 (activates), MYC_MAX (activates)
- VHL: level 1 if not Hypoxia and not ROS; otherwise 0
   inputs: ROS (inhibits), Hypoxia (inhibits)
- WNT: level 1 if (((ERG or AR_ERG) and GLI) or ERG or AR_ERG) and not p53; otherwise 0
   inputs: GLI (activates), AR_ERG (activates), p53 (inhibits), ERG (activates)
- YWHAZ: level 1 if AR; otherwise 0
   inputs: AR (activates)
- AR_ERG: level 1 if (AR and fused_event) or (AR and fused_event and not NKX3_1); otherwise 0
   inputs:   (activates), AR (activates), NKX3_1 (inhibits)
- BMP2: level 1 if GLI and (TGFBR or FGFR3); otherwise 0
   inputs: GLI (activates), FGFR3 (activates), TGFBR (activates)
- Caspase3: level 1 if Caspase9 or Caspase8; otherwise 0
   inputs: Caspase8 (activates), Caspase9 (activates)
- NKX3_1: level 1 if PKC and AR and not ERG and not AR_ERG; otherwise 0
   inputs: AR_ERG (inhibits), AR (activates), ERG (inhibits), PKC (activates)
- mTORC1: level 1 if (AKT or (AKT and Rheb)) and not AMPK and not TSC1_2; otherwise 0
   inputs: Rheb (activates), AMPK (inhibits), AKT (activates), TSC1_2 (inhibits)